EC 2.7.4.3: adenylate kinase (BRENDA) (part 2 of 7)

Ito, Y.; Tomasselli, A.G.; Noda, L.H. ATP:AMP phosphotransferase from bakers yeast. Purification and properties (1980), Eur. J. Biochem., 105, 85-92.
Organisms: Saccharomyces cerevisiae
Substrates and products: ATP + AMP -> ADP + ADP (best substrates); ATP + AMP -> ADP + ADP (no substrates are ATP/IMP); ATP + AMP -> ADP + ADP (no substrates are ATP/UMP); ATP + AMP -> ADP + ADP (no substrates are ATP/GMP); ATP + CMP -> ADP + ?; ATP + dAMP -> ADP + dADP (reaction at 11% the rate of AMP); CTP + AMP -> ADP + CDP (reaction at 13% the rate of ATP); dATP + AMP -> dADP + ADP (at the same rate as ATP); GTP + AMP -> ADP + GDP (reaction at 13% the rate of AMP); ITP + AMP -> IDP + ADP (9% the rate of ATP); ITP + AMP -> IDP + ADP (not ATP/IMP); UTP + AMP -> ADP + UDP (reaction at 11% the rate of AMP)
Metals and ions: Ba2+ (not); Ca2+ (binding of substrates also takes place in the absence of metal ions); Ca2+ (in decreasing order of efficiency: Mg2+ and Ca2+, equally efficient, Co2+, Mn2+, Ni2+); Ca2+ (requirement, as good as Mg2+); Co2+ (requirement); Fe2+ (not); Mg2+ (requirement); Mg2+ (binding of substrates also takes place in the absence of metal ions); Mg2+ (in decreasing order of efficiency: Mg2+ and Ca2+, equally efficient, Co2+, Mn2+, Ni2+); Mg2+ (inhibits at high concentrations); Mn2+ (binding of substrates also takes place in the absence of metal ions); Mn2+ (Mg2+ and Ca2+, equally efficient, Co2+, Mn2+, Ni2+); no activation by Sr2+; Zn2+ (not)
Activators (+): NaCl (0.5 M)
Inhibitors (-): 5,5'-dithiobis(2-nitrobenzoic acid); Mg2+ (at high concentrations; required for enzyme activity at low concentrations)
Subunits: monomer (1 * 27500, SDS-PAGE)
Molecular weight: 27500 Da (gel filtration)
pH optimum: 7.8
pH range: 6-11 (about half-maximal activity at pH 6 and 11, ADP + ADP); 6-10 (about half-maximal activity at pH 6 and 10, AMP + ATP)
Temperature optimum: 30 °C (assay at)
pI: 5.7 (isoelectric focusing)
Thermal stability: 25 °C (20 h stable, pH 6-9)
Storage: 4°C, pH 6-9, 2 weeks; deep frozen, pH 6-9, 20 mg enzyme/ml, 4 months, but 60% loss of activity within a few days at pH 5 and 10

Cao, M.; Akridge, R.; Weston, D.; Kemp, W.M.; Doughty, B.L. Schistosoma mansoni: cloning and sequencing of a gene for adenylate kinase (1992), Exp. Parasitol., 74, 357-359.
Organisms: Schistosoma mansoni
Protein: P25824
Substrates and products: ATP + AMP -> ADP + ADP
Subunits: monomer (1 * 22000, calculated from amino acid sequence)
Molecular weight: 22000 Da (calculated from amino acid sequence)

Dinbergs, I.D.; Lindmark, D.G. Tritrichomonas foetus: purification and characterization of hydrogenosomal ATP:AMP phosphotransferase (adenylate kinase) (1989), Exp. Parasitol., 69, 150-156.
Organisms: Tritrichomonas suis
Protein: bovine parasite
Substrates and products: ATP + AMP -> ADP + ADP
Metals and ions: Co2+ (requirement); Co2+ (about 50% as effective as Mg2+); Mg2+ (requirement); Mn2+ (requirement, about 50% as effective as Mg2+)
Inhibitors (-): 5,5'-dithiobis(2-nitrobenzoic acid) (DTT reverses); P1,P5-diadenosine 5'-pentaphosphate (specific inhibitor)
KM: 0.076-0.083 mM for AMP; 0.1 mM for ADP; 0.195-0.203 mM for ATP
Localisation: hydrogenosome
Molecular weight: 29000 Da
pH optimum: 6-9

O'Rorke, A.; O'Cuinn, G. Purification and some structural properties of adenylate kinase from Leuconostoc mesenteroides (Lactobacteriaceae) (1978), Int. J. Biochem., 9, 723-728.
Organisms: Leuconostoc mesenteroides
Substrates and products: ATP + AMP -> ADP + ADP
Post-translational modification: glycoprotein
Subunits: monomer (1 * 26000, SDS-PAGE)
Molecular weight: 26000 Da (gel filtration)
pH stability: 4 (2 h, stable); 4.6 (stable overnight)
Thermal stability: 30 °C (above, 10 min, rapid loss of activity); 60 °C (t1/2: 2 min)
Storage: -20°C, up to 4 months

McKellar, I.R.C.; Charles, A.M.; Butler, B.J. Some properties of adenylate kinase from chemolithotropically grown Thiobacillus novellus (1980), Arch. Microbiol., 124, 275-284.
Organisms: Starkeya novella
Natural substrates and products: ADP + ADP <=> ? (involved in energy metabolism)
Substrates and products: ADP + ADP <=> ATP + AMP (no substrate: CDP); ADP + ADP <=> ATP + AMP (no substrates: IDP, GDP); ATP + AMP <=> ADP + ADP (no substrates are adenosine, 2',3'-AMP or 3',5'-AMP); ATP + AMP <=> ADP + ADP (no substrate of the reverse reaction: CDP); ATP + AMP <=> ADP + ADP (no substrates are ATP/IMP); ATP + AMP <=> ADP + ADP (no substrates of the reverse reaction: IDP, GDP); ATP + AMP <=> ADP + ADP (specific for ATP, AMP and ADP); ATP + AMP <=> ADP + ADP (no substrates are ATP/GMP)
Metals and ions: Co2+ (about 50% as effective as Mg2+); Mg2+ (no absolute requirement: 20% of activity in its absence); Mn2+ (requirement, about 25% as effective as Mg2+)
Inhibitors (-): 3-phosphoglyceraldehyde; acetyl-CoA; AMP (product inhibition); ATP (product inhibition); CoA; diphosphate (reverse reaction); Hg2+ (strong, not reaction of ADP + ADP); Mg2+ (above 0.5 mM); effect of varios intermediary metabolites; no inhibition by K+, Na+, NH4+, AsO2, citrate, NADH, fructose 6-phosphate, 2-phosphoglyceraldehyde; N-ethylmaleimide (not); p-hydroxymercuribenzoate (strong, reversible by GSH or cysteine); phosphoenolpyruvate
KM: 0.038-0.04 mM for AMP (pH 7.5, 25°C, ADP production); 0.09-0.092 mM for ADP3- (pH 8.7, 25°C); 0.09-0.092 mM for ADP3- (ATP production); 0.34-0.35 mM for ADP (pH 8.7, 25°C)
Specific activity: 32 µmol/min/mg (pH 8.7, 25°C, ATP production)
Localisation: cytosol
Subunits: monomer (1 * 46300, SDS-PAGE); monomer (1 * 47800, SDS-PAGE after treatment with 5 M urea)
Molecular weight: 40000 Da (sucrose density gradient centrifugation); 46300 Da (1 * 46300, SDS-PAGE); 47800 Da (1 * 47800, SDS-PAGE after treatment with 5 M urea)
pH optimum: 8.2 (AMP + ATP); 8.7 (ADP + ADP)
Thermal stability: 60 °C (5 min, inactivation, 0.5 mM dithiothreitol protects)
Storage: -20°C, several weeks
Purification: partial

Batra, P.P.; Burnette, B.; Takeda, K. Purification and characterization of ATP:AMP phosphotransferase from Mycobacterium marinum (1986), Biochim. Biophys. Acta, 869, 350-357.
Organisms: Mycobacterium marinum
Substrates and products: ADP + ADP <=> ATP + AMP; ATP + AMP <=> ADP + ADP
Metals and ions: Mg2+ (requirement)
Specific activity: 576 µmol/min/mg (pH 7.9)
Subunits: monomer (1 * 29500, SDS-PAGE)
Molecular weight: 29500 Da (1 * 29500, SDS-PAGE)
pI: 6.7 (isoelectric focusing)
Storage: 4°C, 0.5 mg enzyme/ml, in 100 mM Tris-HCl buffer, pH 7.4, 7 days; frozen, in 100 mM Tris-HCl buffer, pH 7, 60% glycerol, several months

Ramotar, K.; Pickard, M.A. AMP metabolism by the marine bacterium Vibrio (Benecka) natriegens: purification and properties of adenylate kinase (1981), Can. J. Microbiol., 27, 1053-1059.
Organisms: Vibrio natriegens
Protein: Beneckea, type III
Substrates and products: ADP + ADP <=> ATP + AMP; ATP + AMP <=> ADP + ADP (no substrates are ATP/IMP); ATP + AMP <=> ADP + ADP (no substrates are ATP/UMP); ATP + AMP <=> ADP + ADP (no substrates are ATP/GMP); ATP + dAMP -> ADP + dADP (reaction at 46% the rate of AMP); dATP + AMP -> dADP + ADP (reaction at about 50% the rate of ATP)
Metals and ions: Mg2+ (requirement)
Inhibitors (-): EDTA; IAA; N-ethylmaleimide (weak); p-chloromercuriphenylsulfonate
KM: 0.067 mM for ATP (30°C, pH 7.4); 0.114-0.13 mM for AMP; 0.45-0.55 mM for ADP (30°C, pH 7.4)
kcat: 325 s-1 for ATP
Specific activity: 1450 µmol/min/mg (30°C, pH 7.4)
Localisation: cytosol
Subunits: monomer (1 * 32000, SDS-PAGE)
Molecular weight: 29000 Da (gel filtration); 32000 Da (1 * 32000, SDS-PAGE)
pH optimum: 7-7.6 (broad)
pH range: 5-10 (less than 20% of maximal activity at pH 5, 5.5, 6 and pH 9.5 and 10, about half-maximal activity at pH 6.9 and 8.4); 6.9-8.4 (about half-maximal activity at pH 6.9 and 8.4)
Temperature optimum: 30 °C (assay at)
pI: 4.7-4.8 (isoelectric focusing)
Stability: dithiothreitol and 2-mercaptoethanol are not necessary as protecting agents

Neufang, H.; Müller, H.; Knobloch, K. Purification and properties of the adenylate kinases from Rhodopseudomonas palustris, Rhodopseudomonas shaeroides and Rhodopseudomonas rubrum (1983), Arch. Microbiol., 134, 153-157.
Organisms: Cereibacter sphaeroides, Rhodopseudomonas palustris, Rhodopseudomonas rubrum
Substrates and products: ADP + ADP <=> ATP + AMP [Cereibacter sphaeroides, Rhodopseudomonas palustris, Rhodopseudomonas rubrum]; ATP + AMP <=> ADP + ADP [Cereibacter sphaeroides, Rhodopseudomonas palustris, Rhodopseudomonas rubrum]
Metals and ions: Ba2+ (can replace Mg2+, Ca2+ or Mn2+ less efficiently, slight activation) [Cereibacter sphaeroides, Rhodopseudomonas palustris, Rhodopseudomonas rubrum]; Ca2+ (in decreasing order of efficiency: Mg2+, Ca2+, Co2+, Mn2+, Zn2+) [Cereibacter sphaeroides, Rhodopseudomonas palustris, Rhodopseudomonas rubrum]; Fe2+ (slight activation) [Cereibacter sphaeroides, Rhodopseudomonas palustris, Rhodopseudomonas rubrum]; Mg2+ (requirement) [Cereibacter sphaeroides, Rhodopseudomonas palustris, Rhodopseudomonas rubrum]; Mg2+ (in decreasing order of efficiency: Mg2+, Ca2+, Co2+, Mn2+, Zn2+) [Cereibacter sphaeroides, Rhodopseudomonas palustris, Rhodopseudomonas rubrum]; Mg2+ (MgADP- is true substrate) [Cereibacter sphaeroides, Rhodopseudomonas palustris, Rhodopseudomonas rubrum]; Mn2+ (in decreasing order of efficiency: Mg2+, Ca2+, Co2+, Mn2+, Zn2+) [Cereibacter sphaeroides, Rhodopseudomonas palustris, Rhodopseudomonas rubrum]; Zn2+ (in decreasing order of efficiency: Mg2+, Ca2+, Co2+, Mn2+, Zn2+) [Cereibacter sphaeroides, Rhodopseudomonas palustris, Rhodopseudomonas rubrum]
Inhibitors (-): ADP (in excess, substrate inhibition) [Cereibacter sphaeroides, Rhodopseudomonas palustris, Rhodopseudomonas rubrum]; AMP (product inhibition) [Cereibacter sphaeroides, Rhodopseudomonas palustris, Rhodopseudomonas rubrum]; F- [Cereibacter sphaeroides, Rhodopseudomonas palustris, Rhodopseudomonas rubrum]; iodoacetate (not) [Cereibacter sphaeroides, Rhodopseudomonas palustris, Rhodopseudomonas rubrum]; not inhibitory: p-chloromercuribenzoate [Cereibacter sphaeroides, Rhodopseudomonas palustris, Rhodopseudomonas rubrum]; P1,P5-diadenosine 5'-pentaphosphate (kinetics) [Cereibacter sphaeroides, Rhodopseudomonas palustris, Rhodopseudomonas rubrum]
KM: 0.24-0.27 mM for ADP [Cereibacter sphaeroides, Rhodopseudomonas palustris, Rhodopseudomonas rubrum]
Specific activity: 76.7-79.3 µmol/min/mg (25°C, pH 8.0) [Cereibacter sphaeroides, Rhodopseudomonas palustris, Rhodopseudomonas rubrum]
Localisation: cytosol [Cereibacter sphaeroides, Rhodopseudomonas palustris, Rhodopseudomonas rubrum]
Subunits: monomer (1 * 32800, SDS-PAGE) [Cereibacter sphaeroides]; monomer (1 * 32100, SDS-PAGE) [Rhodopseudomonas palustris]; monomer (1 * 30900, SDS-PAGE) [Rhodopseudomonas rubrum]
Molecular weight: 30900 Da (1 * 30900, SDS-PAGE) [Rhodopseudomonas rubrum]; 32100 Da (gel filtration) [Rhodopseudomonas rubrum]; 32100 Da (1 * 32100, SDS-PAGE) [Rhodopseudomonas palustris]; 32800 Da (1 * 32800, SDS-PAGE) [Cereibacter sphaeroides]; 33500 Da (gel filtration) [Rhodopseudomonas palustris]; 34400 Da (gel filtration) [Cereibacter sphaeroides]
pH optimum: 8 [Cereibacter sphaeroides, Rhodopseudomonas palustris, Rhodopseudomonas rubrum]
Temperature optimum: 25 °C [Cereibacter sphaeroides, Rhodopseudomonas palustris, Rhodopseudomonas rubrum]
pI: 4.5 (isoelectric focusing) [Cereibacter sphaeroides, Rhodopseudomonas palustris, Rhodopseudomonas rubrum]
pH stability: 4 (quite stable for a short time) [Cereibacter sphaeroides, Rhodopseudomonas palustris, Rhodopseudomonas rubrum]; 12 (quite stable for a short time) [Cereibacter sphaeroides, Rhodopseudomonas palustris, Rhodopseudomonas rubrum]
Thermal stability: 45 °C (t1/2: 10 min) [Cereibacter sphaeroides, Rhodopseudomonas palustris, Rhodopseudomonas rubrum]; 60 °C (t1/2: 1 min) [Cereibacter sphaeroides, Rhodopseudomonas palustris, Rhodopseudomonas rubrum]
Stability: stable to repeated freeze-thaw cycles, at 5-10 mg/ml [Cereibacter sphaeroides, Rhodopseudomonas palustris, Rhodopseudomonas rubrum]
Storage: 0°C, at least 7 days [Cereibacter sphaeroides, Rhodopseudomonas palustris, Rhodopseudomonas rubrum]; deep frozen, several weeks [Cereibacter sphaeroides, Rhodopseudomonas palustris, Rhodopseudomonas rubrum]

Lacher, K.; Schäfer, G. Archaebacterial adenylate kinase from the thermoacidophile Sulfolobus acidocaldarius: purification, characterization, and partial sequence (1993), Arch. Biochem. Biophys., 302, 391-397.
Organisms: Sulfolobus acidocaldarius
Substrates and products: ADP + ADP <=> ATP + AMP; ATP + AMP <=> ADP + ADP (no substrates are GTP/GMP, TTP/TMP); ATP + AMP <=> ADP + ADP (highly specific for AMP); ATP + AMP <=> ADP + ADP (no substrates are ATP/UMP); ATP + AMP <=> ADP + ADP (no substrates are ATP/TMP); ATP + AMP <=> ADP + ADP (no substrates are ATP/GMP); CTP + AMP -> ADP + CDP (reaction at 68% the rate of ATP); dATP + AMP -> dADP + ADP (reaction at 80% the rate of ATP); GTP + AMP -> ADP + GDP (reaction at 71% the rate of AMP); ITP + AMP -> IDP + ADP (reaction at 58% the rate of ATP); UTP + AMP -> ADP + UDP (reaction at 53% the rate of AMP)
Metals and ions: Ca2+ (in decreasing order of efficiency, substrates ADP + ADP: Mg2+, Mn2+, Zn2+, Ca2+); Ca2+ (in decreasing order of efficiency, substrates AMP + ATP: Mg2+, Mn2+, Ca2+, Zn2+); Ca2+ (residual activity even in the presence of EDTA); Mg2+ (requirement); Mg2+ (in decreasing order of efficiency, substrates ADP + ADP: Mg2+, Mn2+, Zn2+, Ca2+); Mg2+ (in decreasing order of efficiency, substrates AMP + ATP: Mg2+, Mn2+, Ca2+, Zn2+); Mg2+ (residual activity even in the presence of EDTA); Mn2+ (in decreasing order of efficiency, substrates ADP + ADP: Mg2+, Mn2+, Zn2+, Ca2+); Mn2+ (in decreasing order of efficiency, substrates AMP + ATP: Mg2+, Mn2+, Ca2+, Zn2+); Mn2+ (residual activity even in the presence of EDTA); Zn2+ (in decreasing order of efficiency, substrates ADP + ADP: Mg2+, Mn2+, Zn2+, Ca2+); Zn2+ (in decreasing order of efficiency, substrates AMP + ATP: Mg2+, Mn2+, Ca2+, Zn2+); Zn2+ (residual activity even in the presence of EDTA)
Inhibitors (-): P1,P5-diadenosine 5'-pentaphosphate (weak)
KM: 0.5-0.6 mM for AMP (cosubstrate ATP, 70°C); 0.65-0.7 mM for ADP (70°C); 1.1 mM for ATP (90°C); 1.3-1.37 mM for AMP (90°C)
Specific activity: 12.15 µmol/min/mg (45°C)
Localisation: cytosol
Subunits: dimer (2 * 23500, SDS-PAGE)
Molecular weight: 23500 Da (2 * 23500, SDS-PAGE); 52000 Da (gel filtration)
pH optimum: 5.3 (AMP + ATP, 70°C); 6 (AMP + ATP, 70°C)
pH range: 3.5-7 (about half-maximal activity at pH 3.5 and about 70% of maximal activity at pH 7, ADP + ADP, 70°C); 4-7.5 (about half-maximal activity at pH 4 and about 70% of maximal activity at pH 7.5, AMP + ATP, 70°C)
Temperature optimum: 90 °C
Temperature range: 70-95 °C (about half-maximal activity at 70°C and about 75% of maximal activity at 95°C)
pH stability: 1-3 (2 h, up to 15% loss of activity)
Thermal stability: 55 °C (24 h, stable at pH 6); 65-70 °C (12 h, 16% loss of activity, 24 h, 23% loss of activity, variation of ionic strength or addition of substrates does not stabilize); 85 °C (3 h, inactivation)

Haase, G.H.W.; Brune, M.; Reinstein, J.; Pai, E.F.; Pingoud, A.; Wittinghofer, A. Adenylate kinases from thermosensitive Escherichia coli strains (1989), J. Mol. Biol., 207, 151-162.
Organisms: Escherichia coli
Substrates and products: ADP + ADP <=> ATP + AMP; ATP + AMP <=> ADP + ADP
Metals and ions: Mg2+ (requirement)
Specific activity: 129 µmol/min/mg (mutant S129F); 250 µmol/min/mg (mutant P87S)
Variants: P87S (thermosensitive enzyme, about 50% of wild type activity); S129F (about 25% of wild type activity)
Thermal stability: thermostability of mutant enzymes
Cloning: wild-type and thermosensitive mutants

Althoff, S.; Zambrowicz, B.; Liang, P.; Glaser, M.; Phillips, G.N. Crystallization and preliminary X-ray analysis of Escherichia coli adenylate kinase [letter] (1988), J. Mol. Biol., 199, 665-666.
Organisms: Escherichia coli
Protein: recombinant overproducing strains
Substrates and products: ADP + ADP <=> ATP + AMP; ATP + AMP <=> ADP + ADP
Metals and ions: Mg2+ (requirement)
Subunits: monomer (1 * 23559, calculated from nucleotide sequence)
Molecular weight: 23559 Da (1 * 23559, calculated from nucleotide sequence); 23560 Da (calculated from nucleotide sequence)
Crystal structure: x-ray diffraction analysis

Saint Girons, I.; Gilles, A.M.; Margarita, D.; Michelson, S.; Monnot, M.; Fermandjian, S.; Danchin, A.; Bârzu, O. Structural and catalytic characteristics of Escherichia coli adenylate kinase (1987), J. Biol. Chem., 262, 622-629.
Organisms: Escherichia coli
Protein: K-12 strains; recombinant overproducing strains
Substrates and products: ADP + ADP <=> ATP + AMP; ATP + 7-deazaadenosine 5'-monophosphate -> ADP + 7-deazaadenosine 5'-diphosphate (i.e. tubercidine monophosphate); ATP + adenine-9-beta-D-arabinofuranoside 5'-monophosphate -> ADP + adenine-9-beta-D-arabinofuranoside 5'-diphosphate; ATP + AMP <=> ADP + ADP (no substrates are O1-AMP, epsilon-AMP, 8-bromo-AMP, 2',3'-dialdehyde-AMP); ATP + dAMP -> ADP + dADP (2'-dAMP or 3'-dAMP); the enzyme has broader specificity for NMPs than mammalian enzymes
Inhibitors (-): 3'-O-(4-benzoyl)benzoyl-ATP
KM: 0.038-0.04 mM for AMP (pH 7.4, 27°C); 0.048-0.051 mM for ATP (pH 7.4, 27°C); 0.084 mM for ATP (cosubstrate 2'-dAMP, 27°C, pH 7.4); 0.27-0.3 mM for ATP (cosubstrate 3'-dAMP, pH 7.4, 27°C); 0.73 mM for 7-deazaadenosine 5'-monophosphate (cosubstrate ATP, pH 7.4, 27°C); 0.85 mM for 2'-dAMP (cosubstrate ATP, pH 7.4, 27°C); 1.3-1.37 mM for adenine-9-beta-D-arabinofuranoside 5'-monophosphate (cosubstrate ATP, pH 7.4, 27°C)
Subunits: monomer (1 * 27000-27500, SDS-PAGE)
Molecular weight: 22940 Da (sedimentation equilibrium)
Temperature optimum: 27 °C (assay at)
Stability: remarkably stable in dilute solution in the absence of any protective agent
Purification: single-step purification procedure from overproducing strain GT836

Glaser, P.; Prescecan, E.; Delepierre, M.; Surewicz, W.K.; Mantsch, H.H.; Bârzu, O.; Gilles, A.M. Zinc, a novel structural element found in the family of bacterial adenylate kinases (1992), Biochemistry, 31, 3038-3043.
Organisms: Escherichia coli, Geobacillus stearothermophilus
Substrates and products: ADP + ADP <=> ATP + AMP [Escherichia coli, Geobacillus stearothermophilus]; ATP + AMP <=> ADP + ADP [Escherichia coli, Geobacillus stearothermophilus]
Metals and ions: Zn2+ (not) [Escherichia coli]; Zn2+ (requirement, tightly bound, 0.8 mol Zn2+ per mol protein, atomic absorption spectrophotometry) [Geobacillus stearothermophilus]
Inhibitors (-): 5,5'-dithiobis(2-nitrobenzoic acid) [Escherichia coli, Geobacillus stearothermophilus]; AMP [Escherichia coli, Geobacillus stearothermophilus]
KM: 0.036-0.037 mM for ATP (ADP, 37°C) [Geobacillus stearothermophilus]; 0.038-0.04 mM for AMP (cosubstrate ATP, 30°C) [Escherichia coli]; 0.048-0.051 mM for ATP (cosubstrate AMP, 30°C) [Escherichia coli]; 0.076-0.083 mM for AMP (37°C) [Geobacillus stearothermophilus]; 0.09-0.092 mM for ADP3- (ADP, 30°C) [Escherichia coli]
Specific activity: 2400 µmol/min/mg [Escherichia coli]; 3000 µmol/min/mg [Geobacillus stearothermophilus]
Subunits: monomer [Escherichia coli]; monomer (1 * 24135, calculated from nucleotide sequence) [Geobacillus stearothermophilus]
Molecular weight: 24135 Da (1 * 24135, calculated from nucleotide sequence) [Geobacillus stearothermophilus]; 24140 Da (calculated from nucleotide sequence) [Geobacillus stearothermophilus]
Temperature optimum: 45 °C [Escherichia coli]; 65 °C [Geobacillus stearothermophilus]
Cloning: cloned and expressed in Escherichia coli [Geobacillus stearothermophilus]

Perrier, V.; Surewicz, W.K.; Glaser, P.; Martineau, L.; Craescu, C.T.; Fabian, H.; Mantsch, H.H.; Bârzu, O.; Gilles, A.M. Zinc chelation and structural stability of adenylate kinase from Bacillus subtilis (1994), Biochemistry, 33, 9960-9967.
Organisms: Bacillus subtilis, Bacillus subtilis 168
Substrates and products: ADP + ADP <=> ATP + AMP [Bacillus subtilis, Bacillus subtilis 168]; ATP + AMP <=> ADP + ADP [Bacillus subtilis, Bacillus subtilis 168]
Metals and ions: Zn2+ (0.8-1 mol Zn2+ for wild-type and mutants H138N, D153C and D153T, 0.6 mol Zn2+ for mutant D153T, or 0.34 mol Zn2+ for mutant C130H per mol protein, atomic absorption spectrophotometry) [Bacillus subtilis]
Inhibitors (-): p-Hydroxymercuribenzene sulfonic acid [Bacillus subtilis]
Specific activity: 350-400 µmol/min/mg [Bacillus subtilis]
Subunits: monomer (1 * 27000-27500, SDS-PAGE) [Bacillus subtilis]; monomer (1 * 24100, calculated from nucleotide sequence) [Bacillus subtilis]
Molecular weight: 24100 Da (calculated from nucleotide sequence) [Bacillus subtilis]
Stability: enzyme from Bacillus stearothermophilus is more resistant to trypsin inactivation than that from E. coli or Bacillus subtilis [Bacillus subtilis]
Storage: frozen enzyme solutions or lyophilized powders, wild-type and mutant enzymes, stable for weeks [Bacillus subtilis]
Cloning: adk-gene, expressed in Escherichia coli [Bacillus subtilis]
Purification: overexpressed in E. coli [Bacillus subtilis]

Mazzotta, M.Y.; Johnson, E.J. Adenylate kinase from Thiobacillus neapolitanus. Unique properties, possibly designed to serve a unique metabolic function (1973), Biochim. Biophys. Acta, 321, 512-525.
Organisms: Halothiobacillus neapolitanus
Substrates and products: ADP + ADP <=> ATP + AMP; ATP + AMP <=> ADP + ADP
Metals and ions: Mg2+ (requirement); Mg2+ (MgATP2- is true substrate); Mg2+ (MgADP- is true substrate)
Inhibitors (-): AMP (substrate inhibition); Mg2+ (at a high Mg:ATP ratio)
KM: 0.11 mM for ADP (cosubstrate ATP, pH 8.5); 0.114-0.13 mM for AMP (pH 8.5); 0.45-0.55 mM for ADP (pH 8.5)
Specific activity: 79.5 µmol/min/mg (pH 8.5)
Localisation: cytosol
Molecular weight: 23500 Da (gel filtration)
pH optimum: 8 (AMP + ATP); 10 (ADP + ADP)
pH range: 5.5-10 (about half-maximal activity at pH 5.5 and about 60% of maximal activity at pH 10, AMP + ATP); 8.5-11.5 (about half-maximal activity at pH 8.5 and 11.5, ADP + ADP)
pI: 4.2 (isoelectric focusing)
pH stability: 5.6 (t1/2: 24 h, sodium phosphate buffer); 6-9 (relatively stable, unstable below pH 5.5)
Stability: 2-mercaptoethanol or various metal ions do not improve recovery during purification
Purification: partial, to near homogeneity

Terai, H. Adenylate kinase from Pseudomonas denitrificans. I. Purification and antiserum inhibition (1974), J. Biochem., 75, 1027-1036.
Organisms: Bos taurus, Homo sapiens, Oryctolagus cuniculus, Pseudomonas denitrificans (nom. rej.), Rattus norvegicus
Substrates and products: ADP + ADP <=> ATP + AMP [Homo sapiens, Rattus norvegicus, Bos taurus, Oryctolagus cuniculus, Pseudomonas denitrificans (nom. rej.)]; ATP + AMP <=> ADP + ADP [Homo sapiens, Rattus norvegicus, Bos taurus, Oryctolagus cuniculus, Pseudomonas denitrificans (nom. rej.)]
Inhibitors (-): Ag2+ [Homo sapiens, Oryctolagus cuniculus, Pseudomonas denitrificans (nom. rej.)]; AMP [Bos taurus, Homo sapiens, Oryctolagus cuniculus, Pseudomonas denitrificans (nom. rej.)]; F- (not) [Bos taurus, Homo sapiens, Oryctolagus cuniculus, Pseudomonas denitrificans (nom. rej.)]; Hg2+ [Pseudomonas denitrificans (nom. rej.)]; homologous antibodies [Bos taurus, Homo sapiens, Oryctolagus cuniculus, Pseudomonas denitrificans (nom. rej.)]; IAA (not) [Bos taurus, Homo sapiens, Pseudomonas denitrificans (nom. rej.)]; not inhibitory: p-chloromercuribenzoate [Bos taurus, Homo sapiens, Oryctolagus cuniculus, Pseudomonas denitrificans (nom. rej.)]
KM: kinetic constants of adenylate kinases from various sources [Homo sapiens, Rattus norvegicus, Bos taurus, Oryctolagus cuniculus]; 0.24-0.27 mM for ADP [Homo sapiens, Bos taurus, Oryctolagus cuniculus]; 0.24-0.27 mM for ADP (25°C, pH 7.6) [Pseudomonas denitrificans (nom. rej.)]
Molecular weight: molecular weights of enzymes from different organisms [Homo sapiens, Bos taurus, Oryctolagus cuniculus, Pseudomonas denitrificans (nom. rej.)]
pH optimum: 7.4-8.6 (broad) [Pseudomonas denitrificans (nom. rej.)]
pH stability: 5-6 (70% loss of activity at pH 5 in 50 mM acetate buffer and 30% loss of activity at pH 6 in phosphate buffer, at 4°C overnight) [Homo sapiens, Bos taurus, Oryctolagus cuniculus, Pseudomonas denitrificans (nom. rej.)]
Storage: 4°C, 30% or 70% loss of activity at pH 6 or pH 5, respectively, on standing overnight [Pseudomonas denitrificans (nom. rej.)]
Purification: partial, to near homogeneity [Pseudomonas denitrificans (nom. rej.)]

Kleczkowski, L.A.; Randall, D.D.; Zahler, W.L. Adenylate kinase from maize leaves: true substrates, inhibition by P1,P5-di(adenosine-5’)pentaphosphate and kinetic mechanism (1990), Z. Naturforsch. C, 45, 607-613.
Organisms: Zea mays
Protein: maize
Natural substrates and products: ADP + ADP -> ? (provides unique buffering role against rapid concentration changes of any component of the adenylate pool)
Substrates and products: 2 ADP -> ATP + AMP; ADP + ADP <=> ATP + AMP; ATP + AMP <=> ADP + ADP; ATP + AMP -> 2 ADP
Metals and ions: Mg2+ (requirement); Mg2+ (MgADP- is true substrate)
Inhibitors (-): P1,P5-diadenosine 5'-pentaphosphate (i.e. AP5A or P1,P5-bis(5'-adenosyl)-pentaphosphate, bisubstrate analogue; kinetics)
KM: 0.003 mM for ADP (cosubstrate MgADP-, pH 7.8, 25°C); 0.006 mM for 2 ADP (cosubstrate ADP, pH 7.8, 25°C); 0.006 mM for 2 ADP (ADP in form of MgADP-); 0.025 mM for ATP (cosubstrate AMP, pH 7.8, 25°C); 0.025 mM for ATP (ATP in form of MgATP2-); 0.069 mM for AMP (cosubstrate MgATP, pH 7.8, 25°C)
Source tissue: leaf

Leszek, A.; Kleczkowski, L.A.; Randall, D.D. Maize leaf adenylate kinase: purification and partial characterization (1986), Plant Physiol., 81, 1110-1114.
Organisms: Zea mays
Substrates and products: ADP + ADP <=> ATP + AMP (no substrates: IDP, GDP); ADP + ADP <=> ATP + AMP (no substrate: UDP); ADP + ADP <=> ATP + AMP (no substrate: dADP); ATP + AMP <=> ADP + ADP (no substrate of the reverse reaction: UDP); ATP + AMP <=> ADP + ADP (no substrates are ATP/IMP); ATP + AMP <=> ADP + ADP (no substrate of the reverse reaction: dADP); ATP + AMP <=> ADP + ADP (no substrates of the reverse reaction: IDP, GDP); ATP + AMP <=> ADP + ADP (no substrate: ATP alone); ATP + AMP <=> ADP + ADP (no substrates are ATP/UMP); ATP + AMP <=> ADP + ADP (no substrates are ATP/GMP); ATP + CMP -> ADP + ? (reaction at 10% the rate of AMP); ATP + dAMP -> ADP + dADP (reaction at 7% the rate of AMP); CDP + CDP -> CTP + CMP (poor substrate); CTP + AMP -> ADP + CDP (reaction at 13% the rate of ATP); dATP + AMP -> dADP + ADP (reaction at 25% the rate of ATP); GTP + AMP -> ADP + GDP (reaction at 3% the rate of AMP); ITP + AMP -> IDP + ADP (8% the rate of ATP); UTP + AMP -> ADP + UDP (reaction at 12% the rate of AMP)
Metals and ions: Mg2+ (requirement); Mg2+ (MgADP- is true substrate)
Specific activity: 1550 µmol/min/mg
Source tissue: leaf
Subunits: monomer (1 * 29000, SDS-PAGE)
Molecular weight: 29000 Da (1 * 29000, SDS-PAGE); 31500 Da (gel filtration)
Stability: stable to dilution to 0.001-0.002 mg enzyme/ml
Storage: 0-4°C, 1 month

Noda, L.H.; Schulz, G.E.; Von Zabern, I. Crystalline adenylate kinase from carp muscle (1975), Eur. J. Biochem., 51, 229-235.
Organisms: Cyprinus carpio
Protein: carp
Substrates and products: ADP + ADP <=> ATP + AMP; ATP + AMP <=> ADP + ADP
Metals and ions: Mg2+
KM: 0.114-0.13 mM for AMP; 0.195-0.203 mM for ATP
Specific activity: 3320 µmol/min/mg
Subunits: monomer (1 * 22000, SDS-PAGE)
Molecular weight: 22000 Da (gel filtration)
pI: 5.9
Crystal structure: space group P4122 or P4322

Kurebayashi, N.; Kodama, T.; Ogawa, Y. P1,P5-Di(adenosine-5)pentaphosphate(Ap5A) as an inhibitor of adenylate kinase in studies of fragmented sarcoplasmic reticulum from bullfrog skeletal muscle (1980), J. Biochem., 88, 871-876.
Organisms: Lithobates catesbeianus
Protein: bullfrog
Substrates and products: ADP + ADP <=> ATP + AMP; ATP + AMP <=> ADP + ADP
Metals and ions: Mg2+
Inhibitors (-): P1,P5-diadenosine 5'-pentaphosphate
Localisation: sarcoplasmic reticulum

Watanabe, K.; Kubo, S. Mitochondrial adenylate kinase from chicken liver. Purification characterization and its cell-free synthesis (1982), Eur. J. Biochem., 123, 587-592.
Organisms: Gallus gallus
Substrates and products: ADP + ADP <=> ATP + AMP; ATP + AMP <=> ADP + ADP
Metals and ions: Mg2+
Inhibitors (-): 5,5'-dithiobis(2-nitrobenzoic acid) (not: mitochondrial enzyme; only cytosolic); homologous antibodies; IAA (plus urea and DTT); Urea (plus dithiothreitol and IAA)
Specific activity: 811 µmol/min/mg
Localisation: cytosol (breast muscle enzyme); mitochondrion (liver enzyme)
Source tissue: cell-free synthesis in mRNA-dependent rabbit reticulocyte lysate system; muscle (breast muscle)
Subunits: monomer (1 * 28000, mitochondrial enzyme, SDS-PAGE); monomer (1 * 22500, cytosolic enzyme, SDS-PAGE)
Molecular weight: amino acid composition; 22500 Da (1 * 22500, cytosolic enzyme, SDS-PAGE); 28000 Da (1 * 28000, mitochondrial enzyme, SDS-PAGE)
Purification: mitochondrial enzyme

Conner, J.; Russell, P.J. Elemental sulfur: a novel inhibitor of adenylate kinase (1983), Biochem. Biophys. Res. Commun., 113, 348-352.
Organisms: Oryctolagus cuniculus
Substrates and products: ADP + ADP <=> ATP + AMP; ATP + AMP <=> ADP + ADP
Metals and ions: Mg2+ (MgATP2- is true substrate)
Inhibitors (-): N-ethylmaleimide; sulfur (elemental sulfur, reversible by dithiothreitol, muscle, not liver isozyme)
Source tissue: muscle

Purich, D.L.; Fromm, H.J. Inhibition of rabbit skeletal muscle adenylate kinase by the transition state analogue, P 1 ,P 4 -di(adenosine-5)tetraphosphate (1972), Biochim. Biophys. Acta, 276, 563-567.
Organisms: Oryctolagus cuniculus
Reaction and mechanism: ATP + AMP = 2 ADP (mechanism)
Substrates and products: ADP + ADP <=> ATP + AMP; ATP + AMP <=> ADP + ADP
Metals and ions: Mg2+
Inhibitors (-): P1,P4-diadenosine tetraphosphate (i.e. P1,P4-bis(5'-adenosyl)-tetraphosphate, transition state analogue, kinetics)
Source tissue: muscle (skeletal muscle)

Hamada, M.; Kuby, S.A. Studies on adenosine triphosphate transphosphorylases. XIII. Kinetic properties of the crystalline rabbit muscle ATP-AMP transphorphorylase (adenylate kinase) and a comparison with the crystalline calf muscle and liver adenylate kinases (1978), Arch. Biochem. Biophys., 190, 772-792.
Organisms: Bos taurus, Oryctolagus cuniculus
Protein: calf [Bos taurus]
Substrates and products: 1,N6-ethenoadenosine 5'-triphosphate + AMP => ? + ADP (not ATP + 1,N6-ethenoadenosine 5'monophosphate) [Oryctolagus cuniculus]; ADP + ADP <=> ATP + AMP [Bos taurus, Oryctolagus cuniculus]; ATP + AMP <=> ADP + ADP [Bos taurus, Oryctolagus cuniculus]; ATP + dAMP <=> ADP + dADP [Oryctolagus cuniculus]; dATP + AMP -> dADP + ADP [Bos taurus, Oryctolagus cuniculus]; dATP + dAMP <=> dADP [Oryctolagus cuniculus]
Metals and ions: Mg2+ [Bos taurus, Oryctolagus cuniculus]
Inhibitors (-): 1,N6-Ethenoadenosine 5'-triphosphate [Oryctolagus cuniculus]; P1,P5-diadenosine 5'-pentaphosphate (weak) [Bos taurus, Oryctolagus cuniculus]
KM: kinetic properties [Bos taurus, Oryctolagus cuniculus]
Source tissue: muscle [Bos taurus, Oryctolagus cuniculus]
Crystal structure: muscle [Oryctolagus cuniculus]; muscle and liver [Bos taurus]

Lienhard, G.E.; Secemski, I.I. P1,P5-Di(adenosine-5)pentaphosphate, a potent multisubstrate inhibitor of adenylate kinase (1973), J. Biol. Chem., 248, 1121-1123.
Organisms: Oryctolagus cuniculus
Substrates and products: ADP + ADP <=> ATP + AMP; ATP + AMP <=> ADP + ADP
Metals and ions: Mg2+
Inhibitors (-): adenosine 5'-tetraphosphate (weak); adenosine-5'-pentaphosphate (weak); not inhibitory: P1,P2-di(adenosine-5')diphosphate, P1,P3-di(adenosine-5') triphosphate, triphosphate, tetrahexaphosphate, tetrametaphosphate, hexametaphosphate; P1,P4-diadenosine tetraphosphate (weak); P1,P5-diadenosine 5'-pentaphosphate (above 100 nM; strong)
Source tissue: muscle

Storey, K.B. Purification and properties of squid mantle adenylate kinase. Role of NADH in control of the enzyme (1976), J. Biol. Chem., 251, 7810-7815.
Organisms: Doryteuthis pealeii
Protein: squid
Substrates and products: 2 ADP -> ATP + AMP; ADP + ADP <=> ATP + AMP; ATP + AMP <=> ADP + ADP
Metals and ions: Mg2+
Activators (+): (NH4)2SO4 (inhibitory above 30 mM, activates below); 2-mercaptoethanol (activation); citrate (not); dithiothreitol (activation); KCl (activation); L-cysteine (activation); NH4Cl (activation)
Inhibitors (-): (NH4)2SO4 (above 30 mM, activates below); arginine phosphate (weak); LiCl; not inhibitory: citrate; Na2SO4; NAD+; NADH; NH4Cl; phosphoenolpyruvate
KM: 0.13 mM for ATP; 0.15 mM for 2 ADP (cosubstrate AMP); 0.15 mM for 2 ADP (ADP in form of MgADP-); 0.65-0.7 mM for ADP
Specific activity: 2700 µmol/min/mg
Localisation: cytosol; mitochondrion
Source tissue: muscle (mantle muscle)
Molecular weight: 27000 Da (gel filtration)
pH optimum: 7.4 (AMP + ATP); 8.2 (ADP + ADP)
pH stability: 4.5 (unstable at)
Thermal stability: 39 °C (t1/2: 11 min)
Stability: NADH or MgATP2- or ATP plus AMP protect against proteolysis by pronase or trypsin and against heat denaturation; unstable in dilute solutions and in the absence of SH-compounds
Purification: no isozymes